EC 2.7.4.6: nucleoside-diphosphate kinase (BRENDA) (part 6 of 14)
Reaction: ATP + nucleoside diphosphate = ADP + nucleoside triphosphate

kcat:
- 0.159 s-1 for 8-bromoinosine 5'-diphosphate (wild type enzyme, at pH 7.5 and 22°C); Mycobacterium tuberculosis [Georgescauld 2013]
- 0.23 s-1 for 8-bromoinosine 5'-diphosphate (mutant enzyme D93N, at pH 7.5 and 22°C); Mycobacterium tuberculosis [Georgescauld 2013]
- 0.89 s-1 for dTDP (pH 7.5, temperature not specified in the publication); white spot syndrome virus [Guevara-Hernandez 2015]
- 105 s-1 for dCDP (S119A mutant enzyme, 22°C); Pisum sativum [Johansson 2004]
- 106 s-1 for dCDP (wild type enzyme, 22°C); Pisum sativum [Johansson 2004]
- 120 s-1 for dTDP (S119A mutant enzyme, 22°C); Pisum sativum [Johansson 2004]
- 13.3 s-1 for dTDP; Saccharomyces cerevisiae [Jong 1991]
- 14.2 s-1 for TTP (isozyme NDPK2, in 4 mM Tris-HCl, pH 7.5, 100 mM KCl, 25 mM MgCl2, at 25°C); Oryza sativa [Kihara 2011]
- 140 s-1 for UTP (pH 8.0, 30°C); Aspergillus fumigatus [Nguyen 2020]
- 147 s-1 for dTDP (wild type enzyme, 22°C); Pisum sativum [Johansson 2004]
- 17 s-1 for dTDP (S69A mutant enzyme, 22°C); Pisum sativum [Johansson 2004]
- 17.9 s-1 for GTP (isozyme NDPK3, in 4 mM Tris-HCl, pH 7.5, 100 mM KCl, 25 mM MgCl2, at 25°C); Oryza sativa [Kihara 2011]
- 178 s-1 for TTP (pH 8.0, 30°C); Aspergillus fumigatus [Nguyen 2020]
- 188 s-1 for GTP (pH 8.0, 30°C); Aspergillus fumigatus [Nguyen 2020]
- 2085 s-1 for ATP (recombinant His-tagged NDPK); Pisum sativum [Johansson 2008]
- 229 s-1 for CTP (isozyme NDPK1, in 4 mM Tris-HCl, pH 7.5, 100 mM KCl, 25 mM MgCl2, at 25°C); Oryza sativa [Kihara 2011]
- 232 s-1 for ATP (mutant enzyme D93N, at pH 7.5 and 22°C); Mycobacterium tuberculosis [Georgescauld 2013]
- 264 s-1 for ATP (wild type enzyme, at pH 7.5 and 22°C); Mycobacterium tuberculosis [Georgescauld 2013]
- 27.7 s-1 for GTP (isozyme NDPK2, in 4 mM Tris-HCl, pH 7.5, 100 mM KCl, 25 mM MgCl2, at 25°C); Oryza sativa [Kihara 2011]
- 321 s-1 for ATP (pH 8.0, 30°C); Aspergillus fumigatus [Nguyen 2020]
- 33.5 s-1 for TTP (isozyme NDPK3, in 4 mM Tris-HCl, pH 7.5, 100 mM KCl, 25 mM MgCl2, at 25°C); Oryza sativa [Kihara 2011]
- 38 s-1 for GDP (pH 7.5, 25 °C); Thermus thermophilus [Takeishi 2003]
- 49.4 s-1 for GTP (isozyme NDPK1, in 4 mM Tris-HCl, pH 7.5, 100 mM KCl, 25 mM MgCl2, at 25°C); Oryza sativa [Kihara 2011]
- 53.1 s-1 for CTP (pH 8.0, 30°C); Aspergillus fumigatus [Nguyen 2020]
- 55 s-1 for TTP (isozyme NDPK1, in 4 mM Tris-HCl, pH 7.5, 100 mM KCl, 25 mM MgCl2, at 25°C); Oryza sativa [Kihara 2011]
- 83.2 s-1 for ITP (pH 8.0, 30°C); Aspergillus fumigatus [Nguyen 2020]
- 85.2 s-1 for CTP (isozyme NDPK2, in 4 mM Tris-HCl, pH 7.5, 100 mM KCl, 25 mM MgCl2, at 25°C); Oryza sativa [Kihara 2011]
- 89 s-1 for CTP (isozyme NDPK3, in 4 mM Tris-HCl, pH 7.5, 100 mM KCl, 25 mM MgCl2, at 25°C); Oryza sativa [Kihara 2011]
- 9 s-1 for dCDP (S69A mutant enzyme, 22°C); Pisum sativum [Johansson 2004]

kcat/KM:
- 10.4 mM-1 s-1 for TTP (isozyme NDPK1, in 4 mM Tris-HCl, pH 7.5, 100 mM KCl, 25 mM MgCl2, at 25°C); Oryza sativa [Kihara 2011]
- 104 mM-1 s-1 for UTP (pH 8.0, 30°C); Aspergillus fumigatus [Nguyen 2020]
- 135 mM-1 s-1 for ITP (pH 8.0, 30°C); Aspergillus fumigatus [Nguyen 2020]
- 140 mM-1 s-1 for ADP (isozyme NDPK1, with TTP as cosubstrate, in 4 mM Tris-HCl, pH 7.5, 100 mM KCl, 25 mM MgCl2, at 25°C); Oryza sativa [Kihara 2011]
- 143 mM-1 s-1 for ADP (isozyme NDPK3, with GTP as cosubstrate, in 4 mM Tris-HCl, pH 7.5, 100 mM KCl, 25 mM MgCl2, at 25°C); Oryza sativa [Kihara 2011]
- 154 mM-1 s-1 for ADP (isozyme NDPK3, with CTP as cosubstrate, in 4 mM Tris-HCl, pH 7.5, 100 mM KCl, 25 mM MgCl2, at 25°C); Oryza sativa [Kihara 2011]
- 16 mM-1 s-1 for TTP (isozyme NDPK2, in 4 mM Tris-HCl, pH 7.5, 100 mM KCl, 25 mM MgCl2, at 25°C); Oryza sativa [Kihara 2011]
- 16.9 mM-1 s-1 for CTP (isozyme NDPK3, in 4 mM Tris-HCl, pH 7.5, 100 mM KCl, 25 mM MgCl2, at 25°C); Oryza sativa [Kihara 2011]
- 180 mM-1 s-1 for ADP (isozyme NDPK2, with TTP as cosubstrate, in 4 mM Tris-HCl, pH 7.5, 100 mM KCl, 25 mM MgCl2, at 25°C); Oryza sativa [Kihara 2011]
- 210 mM-1 s-1 for ADP (isozyme NDPK2, with GTP as cosubstrate, in 4 mM Tris-HCl, pH 7.5, 100 mM KCl, 25 mM MgCl2, at 25°C); Oryza sativa [Kihara 2011]
- 25 mM-1 s-1 for TTP (isozyme NDPK3, in 4 mM Tris-HCl, pH 7.5, 100 mM KCl, 25 mM MgCl2, at 25°C); Oryza sativa [Kihara 2011]
- 29.2 mM-1 s-1 for GTP (isozyme NDPK1, in 4 mM Tris-HCl, pH 7.5, 100 mM KCl, 25 mM MgCl2, at 25°C); Oryza sativa [Kihara 2011]
- 310 mM-1 s-1 for ADP (isozyme NDPK3, with TTP as cosubstrate, in 4 mM Tris-HCl, pH 7.5, 100 mM KCl, 25 mM MgCl2, at 25°C); Oryza sativa [Kihara 2011]
- 34 mM-1 s-1 for ATP (pH 7.5, temperature not specified in the publication); white spot syndrome virus [Guevara-Hernandez 2015]
- 34.1 mM-1 s-1 for CTP (isozyme NDPK1, in 4 mM Tris-HCl, pH 7.5, 100 mM KCl, 25 mM MgCl2, at 25°C); Oryza sativa [Kihara 2011]
- 35.1 mM-1 s-1 for GTP (isozyme NDPK3, in 4 mM Tris-HCl, pH 7.5, 100 mM KCl, 25 mM MgCl2, at 25°C); Oryza sativa [Kihara 2011]
- 4 mM-1 s-1 for dTDP (pH 7.5, temperature not specified in the publication); white spot syndrome virus [Guevara-Hernandez 2015]
- 40.2 mM-1 s-1 for CTP (pH 8.0, 30°C); Aspergillus fumigatus [Nguyen 2020]
- 415 mM-1 s-1 for ADP (isozyme NDPK1, with CTP as cosubstrate, in 4 mM Tris-HCl, pH 7.5, 100 mM KCl, 25 mM MgCl2, at 25°C); Oryza sativa [Kihara 2011]
- 468 mM-1 s-1 for GTP (pH 8.0, 30°C); Aspergillus fumigatus [Nguyen 2020]
- 61.6 mM-1 s-1 for GTP (isozyme NDPK2, in 4 mM Tris-HCl, pH 7.5, 100 mM KCl, 25 mM MgCl2, at 25°C); Oryza sativa [Kihara 2011]
- 626 mM-1 s-1 for ATP (pH 8.0, 30°C); Aspergillus fumigatus [Nguyen 2020]
- 67.6 mM-1 s-1 for ADP (isozyme NDPK2, with CTP as cosubstrate, in 4 mM Tris-HCl, pH 7.5, 100 mM KCl, 25 mM MgCl2, at 25°C); Oryza sativa [Kihara 2011]
- 69.9 mM-1 s-1 for ADP (isozyme NDPK1, with GTP as cosubstrate, in 4 mM Tris-HCl, pH 7.5, 100 mM KCl, 25 mM MgCl2, at 25°C); Oryza sativa [Kihara 2011]
- 79.8 mM-1 s-1 for TTP (pH 8.0, 30°C); Aspergillus fumigatus [Nguyen 2020]
- 9.1 mM-1 s-1 for CTP (isozyme NDPK2, in 4 mM Tris-HCl, pH 7.5, 100 mM KCl, 25 mM MgCl2, at 25°C); Oryza sativa [Kihara 2011]

Specific activity:
- specific activities of a variety of animals, plants and microorganisms; Gallus gallus, Vicia faba, Saccharomyces pastorianus, Bacillus subtilis, Mus musculus, Escherichia coli, Homo sapiens, Rattus norvegicus, Sus scrofa, Saccharomyces cerevisiae, Bos taurus, Triticum aestivum, Oryctolagus cuniculus, Hordeum vulgare, Pisum sativum, Solanum tuberosum, Canis lupus familiaris, Streptococcus pneumoniae, Micrococcus luteus, Felis catus, Platyrrhini, Squalus acanthias, Helianthus tuberosus, Schistosoma mansoni, Columba livia, Myxine glutinosa, Avian myeloblastosis virus, Saccharum officinarum, Phoca vitulina, Papio sp., Anguilla rostrata, Impatiens holstii, Beta vulgaris subsp. vulgaris [Parks 1973]
- 0.0000083 µmol/min/mg (autophosphorylation assay); Saccharum officinarum [Moisyadi 1994]
- 1000 µmol/min/mg (about, in absence of NaCl, purified wild-type enzyme); Halomonas sp. #593 [Tokunaga 2008b]
- 103.5 µmol/min/mg (line R3-1 isoform NDPK3, using dTDP as substrate, at pH 7.5 and 22°C); Pisum sativum [Haque 2010]
- 1100 µmol/min/mg (about, in absence of NaCl, purified wild-type enzyme); Pseudomonas sp. [Tokunaga 2008b]
- 112.6 µmol/min/mg (wild type isoform NDPK3, using dTDP as substrate, at pH 7.5 and 22°C); Pisum sativum [Haque 2010]
- 12.1 µmol/min/mg (pH and temperature not specified in the publication, NDPK1); Arabidopsis thaliana [Luzarowski 2017]
- 1200 µmol/min/mg (about, purified recombinant enzyme); Halomonas sp. [Yonezawa 2007]
- 1200 µmol/min/mg (pH 8.0); Halomonas sp. [Yonezawa 2007]
- 125 µmol/min/mg; Xenopus laevis [Buczynski 1990]
- 1250 µmol/min/mg (NDP-kinase I, 37°C, pH 7.4); Spinacia oleracea [Nomura 1991]
- 1500 µmol/min/mg (25°C, pH 7.4); Sus scrofa [Lascu 1981]
- 1500 µmol/min/mg (about, purified recombinant enzyme); Pseudomonas sp. [Yonezawa 2007]
- 1500 µmol/min/mg (pH 8.0); Pseudomonas sp. [Yonezawa 2007]
- 156.6 µmol/min/mg (wild type isoform NDPK2, using dGDP as substrate, at pH 7.5 and 22°C); Pisum sativum [Haque 2010]
- 160 µmol/min/mg (S69A mutant enzyme with dCDP as substrate, 22°C); Pisum sativum [Johansson 2004]
- 1600 µmol/min/mg (25°C); Saccharomyces pastorianus [Ratliff 1964]
- 1736 µmol/min/mg (30°C, pH 8.0); Avena sativa [Sommer 1994]
- 2026 µmol/min/mg (25°C); Sus scrofa [Huitorel 1984]
- 207 µmol/min/mg (purified extracellular enzyme); Leishmania amazonensis [Kolli 2008]
- 2160 µmol/min/mg (NDP-kinase II, 37°C, pH 7.4); Spinacia oleracea [Nomura 1991]
- 2400 µmol/min/mg (S119A mutant enzyme with dCDP as substrate, 22°C); Pisum sativum [Johansson 2004]
- 2700 µmol/min/mg (wild type enzyme with dCDP as substrate, 22°C); Pisum sativum [Johansson 2004]
- 283.9 µmol/min/mg (line R3-1 isoform NDPK2, using dGDP as substrate, at pH 7.5 and 22°C); Pisum sativum [Haque 2010]
- 340 µmol/min/mg (pH 8.0, temperature not specified in the publication); Halobacterium salinarum [Ishibashi 2004]
- 360 µmol/min/mg (25°C, pH 8.0); Bos taurus [Colomb 1972a]
- 3900 µmol/min/mg (S119A mutant enzyme with dTDP as substrate, 22°C); Pisum sativum [Johansson 2004]
- 400 µmol/min/mg (27°C); Streptomyces coelicolor [Brodbeck 1996]
- 41.3 µmol/min/mg (wild type isoform NDPK2, using dTDP as substrate, at pH 7.5 and 22°C); Pisum sativum [Haque 2010]
- 4341 µmol/min/mg (pH 7.5, 30°C); Leishmania major [de Oliveira 2006]
- 5.4 µmol/min/mg (37°C, pH 7.6); Saccharomyces cerevisiae [Jong 1991]
- 50 µmol/min/mg (H117A mutant enzyme with dCDP as substrate, 22°C); Pisum sativum [Johansson 2004]
- 5100 µmol/min/mg (wild type enzyme with dTDP as substrate, 22°C); Pisum sativum [Johansson 2004]
- 550 µmol/min/mg (isozyme A6, 25°C); Homo sapiens [Gilles 1991]
- 60 µmol/min/mg (S69A/S119A mutant enzyme with dCDP as substrate, 22°C); Pisum sativum [Johansson 2004]
- 63.98 µmol/min/mg (line R3-1 isoform NDPK3, using dGDP as substrate, at pH 7.5 and 22°C); Pisum sativum [Haque 2010]
- 64.43 µmol/min/mg (wild type isoform NDPK3, using dGDP as substrate, at pH 7.5 and 22°C); Pisum sativum [Haque 2010]
- 6427 µmol/min/mg (purified cytosolic enzyme); Leishmania amazonensis [Kolli 2008]
- 70 µmol/min/mg (H117D/S119A mutant enzyme with dCDP as substrate, 22°C); Pisum sativum [Johansson 2004]
- 700 µmol/min/mg (S69A mutant enzyme with dTDP as substrate, 22°C); Pisum sativum [Johansson 2004]
- 740 µmol/min/mg (isozyme B6, 25°C); Homo sapiens [Gilles 1991]
- 800 µmol/min/mg (25°C); Homo sapiens [Presecan 1989]
- 800 µmol/min/mg (native enzyme); Homo sapiens [Gilles 1991]
- 90.55 µmol/min/mg (line R3-1 isoform NDPK2, using dTDP as substrate, at pH 7.5 and 22°C); Pisum sativum [Haque 2010]

Function:
- LvNDK has a nucleotide-binding site and a catalytic histidine nucleophile His117, which is part of a phosphorelay that transfers a phosphoryl group obtained from ATP to the nucleoside diphosphate, substrate binding structures, overview; Penaeus vannamei [Lopez-Zavala 2014]
- Acinetobacter baumannii NDK structure comparison with the structure of the Myxococcus xanthus enzyme NDK. Acinetobacter baumannii NDK might share a similar catalytic mechanism with Myxococcus xanthus NDK Acinetobacter baumannii; Acinetobacter baumannii [Hu 2015]
- drug target (as an essential enzyme in Aspergillus fumigatus, nucleoside-diphosphate kinase is an attractive target for antifungals); Aspergillus fumigatus [Nguyen 2020]
- drug target (the enzyme may have potential target as a new therapeutic strategy against white spot syndrome virus infection in shrimp); Penaeus vannamei [Liu 2017]
- evolution (enzymes from Halomonas sp strain 593 and Chromohalobacter salexigens strain DSM3043 show very high sequence homology to each other, in both enzymes, residue C139 is conserved); Chromohalobacter salexigens, Halomonas sp. [Tokunaga 2014]
- malfunction (loss of Nm23-H1 in diploid cells leads to cytokinetic furrow regression, followed by cytokinesis failure and generationof tetraploid cells. The loss of Nm23-H1, an event suspected to promote metastasis, additionally functions at an earlier stage of tumor development to drive the acquisition of chromosomal instability); Homo sapiens [Conery 2010]
- malfunction (nucleoside diphosphate kinase B depletion alone impairs caveolae formation, vascular endothelial growth factor (VEGF)-induced phosphorylation of c-Src/Cav-1 but not of ERK1/2/AKT/eNOS. Primary mouse brain endothelial cells from nucleoside diphosphate kinase Bx02-/-x02 mice show no change in caveolae content and transendothelial-electrical resistance upon VEGF stimulation. Nucleoside diphosphate kinase Bx02-/-x02 primary mouse brain endothelial cells display an accumulation of intracellular vesicles and increased caveolin-1 levels. Dextran tracer analysis shows increased vascular permeability in the brain of nucleoside diphosphate kinase Bx02-/-x02 mice compared to wild type); Mus musculus [Gross 2017]
- malfunction (the stable knockout mutant Mtb Ndk-AS displays attenuated intracellular survival along with reduced persistence in the lungs of infected mice. Mutant Mtb Ndk-AS, which lost the capacity to disrupt Rac1-p67phox interaction, induces a strong ROS production. Given the established link between NOX2 activation and apoptosis, the proportion of Annexin V positive cells and levels of intracellular active caspase 3 are significantly higher in cells infected with Mtb Ndk-AS compared to wild-type Mtb. Knockdown of Ndk converts Mtb into a pro-apoptotic mutant strain that has a phenotype of increased susceptibility to intracellular killing and reduced virulence in vivo, phenotype, overview. Disruption of Ndk expression converts Mtb into a mutant strain that induces strong ROS and apoptosis responses. This phenotype is associated with reduced survival of Ndk mutant in vitro and in vivo); Mycobacterium tuberculosis [Sun 2013]
- metabolism (nucleoside diphosphate kinase and flagellin from Pseudomonas aeruginosa induce interleukin 1 expression via the Akt/NF-kappaB signaling pathways); Pseudomonas aeruginosa [Kim 2014]
- physiological function (NDPK-D is proposed to couple ATP export through adenine nucleotide translocator to the synthesis of the other nucleoside triphosphates e.g. GTP); Homo sapiens [Schlattner 2009]
- physiological function (NME1 depletion impacts migration and differentiation but not proliferation in neuroblastoma cells. Candidate targets of NME1 histidine kinase activity include ENO1, GAPDH, and PKM); Homo sapiens [Adam 2020]
- physiological function (WSL12 plays an important role in chloroplast development and chlorophyll biosynthesis by regulating the expression levels of related genes. In addition, WSL12 also affects the response to abiotic stress, such as abscisic acid and salinity in rice, and is beneficial to molecular breeding of stress tolerance); Oryza sativa [Ye 2016]
- physiological function (isoform NDPK-D alters membrane organisation in terms of fluidity, hydration and lipid clusterin, mediates contact sites and contributes to the mitochondrial intermembrane space structuring); Homo sapiens [Francois-Moutal 2013]
- physiological function (key enzyme in maintaining cellular pools of all nucleoside triphosphates); Methanocaldococcus jannaschii [Min 2000]
- physiological function (key enzyme regulating NDP/NTP homeostasis); Arabidopsis thaliana [Luzarowski 2017]
- physiological function (nucleoside diphosphate kinase NDK-1 functions as an effector protein in interaction between Mayetiola destructor and wheat); Mayetiola destructor [Wang 2018]
- physiological function (nucleoside diphosphate kinase Nm23-H1 regulates chromosomal stability by activating the GTPase dynamin during cytokinesis); Homo sapiens [Conery 2010]
- physiological function (nucleoside diphosphate kinase exhibits GTPase activating protein activity towards Rab5 and Rab7. The enzyme is a putative virulence factor that inhibits phagosome maturation and promotes survival of mycobacteria within the macrophage); Mycobacterium tuberculosis [Sun 2010]
- physiological function (nucleoside diphosphate kinase is a key enzyme in the control of cellular concentrations of nucleoside triphosphates, and plays important roles in many cellular processes); Trypanosoma cruzi [Pereira 2014]
- physiological function (nucleoside diphosphate kinase is involved in the catalysis of the transfer of gamma-phosphate from nucleoside triphosphate to nucleoside diphosphate and thus maintains the nucleotide pool. The dNTPs that are formed are used as precursors for DNA and RNA synthesis. NTPs, specifically GTP, are important for cellular macromolecular synthesis and signalling mechanisms. Ndk plays a pivotal role in crucial events like bacterial growth, signal transduction, and pathogenicity); Acinetobacter baumannii [Sikarwar 2013]
- physiological function (nucleoside diphosphate kinase mediates bacterially induced toxicity against eukaryotic cells. Bacterial Ndk, with the aid of an additional bacterial factor, flagellin, induces expression of the proinflammatory cytokines interleukin-1alpha and -1beta in human host cells A-549. Cytokine induction appears to be dependent on the kinase activity of Ndk and is mediated via the NF-kappaB signaling pathway. Flagellin is required for the induction of the IL-1alpha and IL-1beta genes. Ndk activates the Akt signaling pathway, which acts upstream of NF-kappaB, as well as caspase-1, which is a key component of inflammasome); Pseudomonas aeruginosa [Kim 2014]
- physiological function (parasites overexpressing TcNDPK1 are able to withstand genotoxic stresses caused by hydrogen peroxide, phleomycin and hidroxyurea. They also present less genomic damage and augmented levels of poly(ADP) ribose and poly(ADP)ribose polymerase, an enzyme involved in DNA repair); Trypanosoma cruzi [Reigada 2020]
- physiological function (role of interaction and nucleoside diphosphate kinase B in regulation of the cystic fibrosis transmembrane conductance regulator function by cAMP-dependent protein kinase A, overview. Nucleoside diphosphate kinase B selectively forms a functional complex with CFTR, the nucleotide binding domain 1 (NBD1, aa 351-727) of CFTR constitutes an NDPK-B interaction site with CFTR, but NDPK-B associates only with cell surface CFTR. A functional interaction between CFTR, AMPKalpha1 and NDPK-A exists which is independent of NDPK-B. NDPK-B is important for the cAMP/PKA regulation of CFTR function); Homo sapiens [Borthwick 2016]
- physiological function (the enzyme catalyzes the third phosphorylation of nucleoside diphosphates, leading to nucleoside triphosphates for DNA replication. Enzyme NDK may phosphorylate nucleotide analogues to inhibit the viral infections that attack this organism); Penaeus vannamei [Lopez-Zavala 2014]
- physiological function (the enzyme has an important role influencing the replication of white spot syndrome virus (WSSV) replication in shrimp. Increased nucleoside diphosphate kinase activity induces white spot syndrome virus infection in Litopenaeus vannamei); Penaeus vannamei [Liu 2017]
- physiological function (the enzyme has important roles in chloroplast biogenesis); Oryza sativa Japonica Group [Zhou 2017]
- physiological function (the enzyme inhibits phagocytosis (but not amoeboid motility) and macropinocytosis which contrasts with its positive regulatory role in micropinocytosis. The enzyme has no effect on multicellular development and promotes growth in liquid); Dictyostelium discoideum [Annesley 2011]
- physiological function (the enzyme is essential for its viability); Aspergillus fumigatus [Hu 2019]
- physiological function (the enzyme is involved in the mechanism of Mycobacterium tuberculosis persistence in the host macrophage and inactivates small GTPases leading to evasion of innate immunity. Nucleoside diphosphate kinase contributes to phagosome maturation arrest via inactivation of Rab5 and Rab7. Ndk also targets and inactivates the small GTPase Rac1, an essential component of the macrophage NADPH oxidase (NOX2) complex. Ndk-dependent inactivation of Rac1 is associated with reduced NOX2-mediated production of reactive oxygen species (ROS) and ROS-dependent apoptosis. Ndk-mediated inhibition of ROS reduces the macrophage killing capability. The organism uses Ndk as GAP activity towards macrophage Rac1); Mycobacterium tuberculosis [Sun 2013]
- physiological function (the enzyme is required for nucleoside triphosphate homeostasis. It is also required for the correct localization of caveolin-1 at the plasma membrane and the formation of caveolae); Mus musculus [Gross 2017]
- physiological function (the enzyme plays a key role in the transfer of energy between the cytosolic adenine and uridine nucleotide pools and in the distribution of carbon between starch and cellulose); Arabidopsis thaliana [Dorion 2018]
- physiological function (the mitochondrial NME4 protein has multiple functions in bioenergetics and phospholipid signaling. It acts as a cardiolipin-dependent mitochondrial switch between a phosphotransfer function serving local GTP supply and a cardiolipin transfer function for signaling apoptosis, mitophagy and putative other cellular processes. It can fuel GTP to the dynamin-like GTPase OPA1 and thus regulate mitochondrial dynamics. Independently of its kinase activity, NDPK-D/NME4 can promote the intermembrane cardiolipin transfer to the mitochondrial surface. Under these conditions, it promotes apoptosis to eliminate damaged cells or mitophagy to eliminate damaged mitochondria, both important quality control mechanisms. NDPK-D is a key player in the control of cell homeostasis and an important contributor to the quality control of mitochondria); Homo sapiens, Mus musculus [Lacombe 2018]
- physiological function (the physical interaction between phytochrome A in the Pfr form and NDPKx02In results in a significant increase in the kinase activity of the enzyme (NDPK-In). NDPK-In may function as a protein kinase regulated by light); Avena sativa [Hetmann 2016]
- physiological function (there is a strong interaction between isoform NDPK2 and CAT1 in R3-1 plants, which possibly plays a vital role in the antioxidant defense against reactive oxygen species); Pisum sativum [Haque 2010]

References:
[Lascu 1981] Lascu, I.; Duc, M.; Cristea, A. Rapid large-scale purification of pig heart nucleoside diphosphate kinase by affinity chromatography on Cibacron Blue 3G-A Sepharose (1981), Anal. Biochem., 113, 207-211.
[Presecan 1989] Presecan, E.; Vonica, A.; Lascu, I. Nucleoside diphosphate kinase from human erythrocytes: purification, molecular mass and subunit structure (1989), FEBS Lett., 250, 629-632.
[Gilles 1991] Gilles, A.M.; Presecan, E.; Vonica, A.; Lascu, I. Nucleoside diphosphate kinase from human erythrocytes. Structural characterization of the two polypeptide chains responsible for heterogeneity of the hexameric enzyme (1991), J. Biol. Chem., 266, 8784-8789.
[Huitorel 1984] Huitorel, P.; Simon, C.; Pantaloni, D. Nucleoside diphosphate kinase from brain. Purification and effect on microtubule assembly in vitro (1984), Eur. J. Biochem., 144, 233-241.
[Colomb 1972a] Colomb, M.G.; Chéruy, A.; Vignais, P.V. Nucleoside diphosphokinase from beef heart cytosol. I. Physical and kinetic properties (1972), Biochemistry, 11, 3370-3378.
[Buczynski 1990] Buczynski, G.; Potter, R.L. Nucleoside diphosphate kinase from Xenopus oocytes; partial purification and characterization (1990), Biochim. Biophys. Acta, 1041, 296-304.
[Nomura 1991] Nomura, T.; Fukui, T.; Ichikawa, A. Purification and characterization of nucleoside diphosphate kinase from spinach leaves (1991), Biochim. Biophys. Acta, 1077, 47-55.
[Moisyadi 1994] Moisyadi, S.; Dharmasiri, S.; Harrington, H.M.; Lukas, T.J. Characterization of a low molecular mass autophosphorylating protein in cultured sugarcane cells and its identification as a nucleoside diphosphate kinase (1994), Plant Physiol., 104, 1401-1409.
[Sommer 1994] Sommer, D.; Song, P.S. A plant nucleoside diphosphate kinase homologous to the human Nm23 gene product: purification and characterization (1994), Biochim. Biophys. Acta, 1222, 464-470.
[Jong 1991] Jong, A.Y.; Ma, J.J. Saccharomyces cerevisiae nucleoside-diphosphate kinase: purification, characterization, and substrate specificity (1991), Arch. Biochem. Biophys., 291, 241-246.
[Ratliff 1964] Ratliff, R.L.; Weaver, R.H.; Lardy, H.A.; Kuby, S.A. Nucleoside-triphosphate-nucleoside diphosphate transphosphorylase (nucleoside diphosphokinase). 1.Isolation of the crystalline enzyme from brewers´yeast (1964), J. Biol. Chem., 239, 301-309.
[Parks 1973] Parks, R.E.; Agarwal, R.P. Nucleoside diphosphokinases (1973), The Enzymes,3rd Ed. (Boyer,P. D. ,ed. ), 8, 307-333.
[Brodbeck 1996] Brodbeck, M.; Rohling, A.; Wohlleben, W.; Thompson, C.J.; Susstrunk, U. Nucleoside-diphosphate kinase from Streptomyces coelicolor (1996), Eur. J. Biochem., 239, 208-213.
[Takeishi 2003] Takeishi, S.; Nakagawa, N.; Maoka, N.; Kihara, M.; Moriguchi, M.; Masui, R.; Kuramitsu, S. Crystallization and preliminary X-ray diffraction studies of nucleoside diphosphate kinase from Thermus thermophilus HB8 (2003), Acta Crystallogr. Sect. D, 59, 1843-1845.
[Johansson 2004] Johansson, M.; Mackenzie-Hose, A.; Andersson, I.; Knorpp, C. Structure and mutational analysis of a plant mitochondrial nucleoside diphosphate kinase. Identification of residues involved in serine phosphorylation and oligomerization (2004), Plant Physiol., 136, 3034-3042.
[Yonezawa 2007] Yonezawa, Y.; Izutsu, K.; Tokunaga, H.; Maeda, H.; Arakawa, T.; Tokunaga, M. Dimeric structure of nucleoside diphosphate kinase from moderately halophilic bacterium: contrast to the tetrameric Pseudomonas counterpart (2007), FEMS Microbiol. Lett., 268, 52-58.
[de Oliveira 2006] de Oliveira, A.H.; Ruiz, J.C.; Cruz, A.K.; Greene, L.J.; Rosa, J.C.; Ward, R.J. Expression in E. coli and purification of the nucleoside diphosphate kinase b from Leishmania major (2006), Protein Expr. Purif., 49, 244-250.
[Kolli 2008] Kolli, B.K.; Kostal, J.; Zaborina, O.; Chakrabarty, A.M.; Chang, K.P. Leishmania-released nucleoside diphosphate kinase prevents ATP-mediated cytolysis of macrophages (2008), Mol. Biochem. Parasitol., 158, 163-175.
[Johansson 2008] Johansson, M.; Hammargren, J.; Uppsaell, E.; MacKenzie, A.; Knorpp, C. The activities of nucleoside diphosphate kinase and adenylate kinase are influenced by their interaction (2008), Plant Sci., 174, 192-199.
[Tokunaga 2008b] Tokunaga, H.; Arakawa, T.; Tokunaga, M. Engineering of halophilic enzymes: two acidic amino acid residues at the carboxy-terminal region confer halophilic characteristics to Halomonas and Pseudomonas nucleoside diphosphate kinases (2008), Protein Sci., 17, 1603-1610.
[Schlattner 2009] Schlattner, U.; Tokarska-Schlattner, M.; Ramirez, S.; Brueckner, A.; Kay, L.; Polge, C.; Epand, R.F.; Lee, R.M.; Lacombe, M.L.; Epand, R.M. Mitochondrial kinases and their molecular interaction with cardiolipin (2009), Biochim. Biophys. Acta, 1788, 2032-2047.
[Francois-Moutal 2013] Francois-Moutal, L.; Maniti, O.; Marcillat, O.; Granjon, T. New insights into lipid-nucleoside diphosphate kinase-D interaction mechanism: protein structural changes and membrane reorganisation (2013), Biochim. Biophys. Acta, 1828, 906-915.
[Kihara 2011] Kihara, A.; Saburi, W.; Wakuta, S.; Kim, M.H.; Hamada, S.; Ito, H.; Imai, R.; Matsui, H. Physiological and biochemical characterization of three nucleoside diphosphate kinase isozymes from rice (Oryza sativa L.) (2011), Biosci. Biotechnol. Biochem., 75, 1740-1745.
[Haque 2010] Haque, M.E.; Yoshida, Y.; Hasunuma, K. ROS resistance in Pisum sativum cv. Alaska: the involvement of nucleoside diphosphate kinase in oxidative stress responses via the regulation of antioxidants (2010), Planta, 232, 367-382.
[Sun 2010] Sun, J.; Wang, X.; Lau, A.; Liao, T.Y.; Bucci, C.; Hmama, Z. Mycobacterial nucleoside diphosphate kinase blocks phagosome maturation in murine RAW 264.7 macrophages (2010), PLoS ONE, 5, e8769.
[Annesley 2011] Annesley, S.J.; Bago, R.; Bosnar, M.H.; Filic, V.; Marinovi?, M.; Weber, I.; Mehta, A.; Fisher, P.R. Dictyostelium discoideum nucleoside diphosphate kinase C plays a negative regulatory role in phagocytosis, macropinocytosis and exocytosis (2011), PLoS ONE, 6, e26024.
[Georgescauld 2013] Georgescauld, F.; Moynie, L.; Habersetzer, J.; Cervoni, L.; Mocan, I.; Borza, T.; Harris, P.; Dautant, A.; Lascu, I. Intersubunit ionic interactions stabilize the nucleoside diphosphate kinase of Mycobacterium tuberculosis (2013), PLoS ONE, 8, e57867.
[Conery 2010] Conery, A.R.; Sever, S.; Harlow, E. Nucleoside diphosphate kinase Nm23-H1 regulates chromosomal stability by activating the GTPase dynamin during cytokinesis (2010), Proc. Natl. Acad. Sci. USA, 107, 15461-15466.
[Min 2000] Min, K.; Song, H.K.; Chang, C.; Lee, J.Y.; Eom, S.H.; Kim, K.K.; Yu, Y.G.; Suh, S.W. Nucleoside diphosphate kinase from the hyperthermophilic archaeon Methanococcus jannaschii: overexpression, crystallization and preliminary X-ray crystallographic analysis (2000), Acta Crystallogr. Sect. D, 56, 1485-1487.
[Ishibashi 2004] Ishibashi, M.; Arakawa, T.; Tokunaga, M. Facilitated folding and subunit assembly in Escherichia coli and in vitro of nucleoside diphosphate kinase from extremely halophilic archaeon conferred by amino-terminal extension containing hexa-His-tag (2004), FEBS Lett., 570, 87-92.
[Lopez-Zavala 2014] Lopez-Zavala, A.A.; Quintero-Reyes, I.E.; Carrasco-Miranda, J.S.; Stojanoff, V.; Weichsel, A.; Rudino-Pinera, E.; Sotelo-Mundo, R.R. Structure of nucleoside diphosphate kinase from pacific shrimp (Litopenaeus vannamei) in binary complexes with purine and pyrimidine nucleoside diphosphates (2014), Acta Crystallogr. Sect. F, 70, 1150-1154.
[Sikarwar 2013] Sikarwar, J.; Kaushik, S.; Sinha, M.; Kaur, P.; Sharma, S.; Singh, T.P. Cloning, expression, and purification of nucleoside diphosphate kinase from Acinetobacter baumannii (2013), Enzyme Res., 2013, 597028.
[Pereira 2014] Pereira, C.A.; Reigada, C.; Saye, M.; Digirolamo, F.A.; Miranda, M.R. Cytosolic Trypanosoma cruzi nucleoside diphosphate kinase generates large granules that depend on its quaternary structure (2014), Exp. Parasitol., 142, 43-50.
[Kim 2014] Kim, Y.J.; Lee, J.H.; Lee, Y.; Jia, J.; Paek, S.H.; Kim, H.B.; Jin, S.; Ha, U.H. Nucleoside diphosphate kinase and flagellin from Pseudomonas aeruginosa induce interleukin 1 expression via the Akt/NF-kappaB signaling pathways (2014), Infect. Immun., 82, 3252-3260.
[Tokunaga 2014] Tokunaga, H.; Arakawa, T.; Tokunaga, M. Cys139Ser mutation in dimeric nucleoside diphosphate kinase generates catalytically competent monomer (2014), Int. J. Biol. Macromol., 66, 66-73.
[Guevara-Hernandez 2015] Guevara-Hernandez, E.; Arvizu-Flores, A.A.; Lugo-Sanchez, M.E.; Velazquez-Contreras, E.F.; Castillo-Yanez, F.J.; Brieba, L.G.; Sotelo-Mundo, R.R. A novel viral thymidylate kinase with dual kinase activity (2015), J. Bioenerg. Biomembr., 47, 431-440.
[Borthwick 2016] Borthwick, L.A.; Kerbiriou, M.; Taylor, C.J.; Cozza, G.; Lascu, I.; Postel, E.H.; Cassidy, D.; Trouve, P.; Mehta, A.; Robson, L.; Muimo, R. Role of interaction and nucleoside diphosphate kinase B in regulation of the cystic fibrosis transmembrane conductance regulator function by cAMP-dependent protein kinase A (2016), PLoS ONE, 11, e0149097.
[Sun 2013] Sun, J.; Singh, V.; Lau, A.; Stokes, R.W.; Obregon-Henao, A.; Orme, I.M.; Wong, D.; Av-Gay, Y.; Hmama, Z. Mycobacterium tuberculosis nucleoside diphosphate kinase inactivates small GTPases leading to evasion of innate immunity (2013), PLoS Pathog., 9, e1003499.
[Hu 2015] Hu, Y.; Feng, F.; Liu, Y. Structural and functional characterization of Acinetobacter baumannii nucleoside diphosphate kinase (2015), Prog. Biochem. Biophys., 42, 260-267.
[Hu 2019] Hu, Y.; Jia, X.; Lu, Z.; Han, L. Characterization of crystal structure and key residues of Aspergillus fumigatus nucleoside diphosphate kinase (2019), Biochem. Biophys. Res. Commun., 511, 148-153 .
[Hetmann 2016] Hetmann, A.; Wujak, M.; Kowalczyk, S. Protein transphosphorylation during the mutual interaction between phytochrome A and a nuclear isoform of nucleoside diphosphate kinase is regulated by red light (2016), Biochemistry (Moscow), 81, 1153-1162.
[Nguyen 2020] Nguyen, S.; Jovcevski, B.; Pukala, T.L.; Bruning, J.B. Nucleoside selectivity of Aspergillus fumigatus nucleoside-diphosphate kinase (2020), FEBS J., 288, 2398-2417 .
[Zhou 2017] Zhou, K.; Xia, J.; Wang, Y.; Ma, T.; Li, Z. A young seedling Stripe2 phenotype in rice is caused by mutation of a chloroplast-localized nucleoside diphosphate kinase 2 required for chloroplast biogenesis (2017), Genet. Mol. Biol., 40, 630-642 .
[Wang 2018] Wang, Z.; Ge, J.Q.; Chen, H.; Cheng, X.; Yang, Y.; Li, J.; Whitworth, R.J.; Chen, M.S. An insect nucleoside diphosphate kinase (NDK) functions as an effector protein in wheat - Hessian fly interactions (2018), Insect Biochem. Mol. Biol., 100, 30-38 .
[Adam 2020] Adam, K.; Lesperance, J.; Hunter, T.; Zage, P. The potential functional roles of NME1 histidine kinase activity in neuroblastoma pathogenesis (2020), Int. J. Mol. Sci., 21, 3319 .
[Gross 2017] Gross, S.; Devraj, K.; Feng, Y.; Macas, J.; Liebner, S.; Wieland, T. Nucleoside diphosphate kinase B regulates angiogenic responses in the endothelium via caveolae formation and c-Src-mediated caveolin-1 phosphorylation (2017), J. Cereb. Blood Flow Metab., 37, 2471-2484 .
[Luzarowski 2017] Luzarowski, M.; Kosmacz, M.; Sokolowska, E.; Jasinska, W.; Willmitzer, L.; Veyel, D.; Skirycz, A. Affinity purification with metabolomic and proteomic analysis unravels diverse roles of nucleoside diphosphate kinases (2017), J. Exp. Bot., 68, 3487-3499 .
[Lacombe 2018] Lacombe, M.L.; Tokarska-Schlattner, M.; Boissan, M.; Schlattner, U. The mitochondrial nucleoside diphosphate kinase (NDPK-D/NME4), a moonlighting protein for cell homeostasis (2018), Lab. Invest., 98, 582-588 .
[Reigada 2020] Reigada, C.; Saye, M.; Girolamo, F.D.; Valera-Vera, E.A.; Pereira, C.A.; Miranda, M.R. Role of Trypanosoma cruzi nucleoside diphosphate kinase 1 in DNA damage responses (2020), Mem. Inst. Oswaldo Cruz, 115, e200019 .
[Ye 2016] Ye, W.; Hu, S.; Wu, L.; Ge, C.; Cui, Y.; Chen, P.; Wang, X.; Xu, J.; Ren, D.; Dong, G.; Qian, Q.; Guo, L. White stripe leaf 12 (WSL12), encoding a nucleoside diphosphate kinase 2 (OsNDPK2), regulates chloroplast development and abiotic stress response in rice (Oryza sativa L.) (2016), Mol. Breed., 36, 57 .
[Dorion 2018] Dorion, S.; Rivoal, J. Plant nucleoside diphosphate kinase 1 A housekeeping enzyme with moonlighting activity (2018), Plant Signal. Behav., 13, e1475804 .
[Liu 2017] Liu, P.F.; Liu, Q.H.; Wu, Y.; Huang, J. Increased nucleoside diphosphate kinase activity induces white spot syndrome virus infection in Litopenaeus vannamei (2017), PLoS ONE, 12, e0175741 .